Pathway figure: FOXF2 oppositely regulates stemness in luminal and basal-like breast cancer cells through the Wnt/beta-catenin pathway
Paper: FOXF2 oppositely regulates stemness in luminal and basal-like breast cancer cells through the Wnt/beta-catenin pathway. Xiao Zhang, et al. J Biol Chem. 2022 Jul;298(7):102082. PMC9254110, F7
Candidate Homo sapiens genes, from OCR of the figure and alias matching: FOXF2, NCOA3, FZD1, BCR, NCOR1, HDAC3, TF, TGFB2

Caption: Diagram of FOXF2 regulating metastasis organotropism of breast cancer in a cell subtype-specific manner.
